A KEGG ortholog group

## Functional classification
* KEGG Orthology (KO) > Not Included in Pathway or Brite > Unclassified: signaling and cellular processes > Signaling proteins

This ortholog is transmembrane 4 L6 family member 19.
KEGG ortholog K24922
Symbol: TM4SF19

## Genes in model organisms
* Homo sapiens (human): TM4SF19
* Mus musculus (house mouse): Tm4sf19
* Rattus norvegicus (rat): Tm4sf19
* Danio rerio (zebrafish): 101885866

## Cross-references
* TC: 8.A.75.1.3

## References
* Ding L et al. TM4SF19 aggravates LPS-induced attenuation of vascular endothelial cell adherens junctions by suppressing VE-cadherin expression. Biochem Biophys Res Commun 533:1204-1211 (2020) doi:10.1016/j.bbrc.2020.08.078
